Organism: Saccharomyces cerevisiae S288C

Components:
manganese(2+) (CHEBI:29035), 2 copies
GLC7 (Serine/threonine-protein phosphatase PP1-2, UniProt P32598), 1 copy
SDS22 (Protein phosphatase 1 regulatory subunit SDS22, UniProt P36047)
YPI1 (Type 1 phosphatases regulator YPI1, UniProt P43587)

EC: 3.1.3.16
Rhea reactions: RHEA:20629, RHEA:47004
Evidence: physical interaction evidence used in manual assertion (ECO:0000353); intact:EBI-16370760

Complex: SDS22-GLC7-YPI1 phosphatase complex
Complex Portal accession: CPX-1260

Protein phosphatase complex implicated in acting in opposition to the Chromosomal Passenger complex (CPX-1900) at the kinetochore. GLC7 dephosphorylation of kinetochore proteins promotes mitotic spindle attachment. The opposing Chromosomal Passenger complex and GLC7 activities ensure that chromosomes achieve a bipolar attachment to the spindle. SDS22 appears to both act as a targeting subunit for the enzyme and also to regulate phosphatase activity. YPI1 may target the complex to the nucleus and also act to maintain the complex in a largely inactive state, preventing inactivation of the spindle checkpoint.

Gene Ontology: protein serine/threonine phosphatase activity (GO:0004722); nucleus (GO:0005634); protein phosphatase type 1 complex (GO:0000164); chromosome organization (GO:0051276)